Integrated proteomic analysis of Brachypodium distachyon roots and leaves reveals a synergistic network in the response to drought stress and recovery
Integrated proteomic analysis of Brachypodium distachyon roots and leaves reveals a synergistic network in the response to drought stress and recovery. Yanwei Bian, et al. Sci Rep. 2017;7:46183. PMC5384013, Figure 8

2-Cys Prx A,2-Cys peroxiredoxin BAS1; 40S-RP-S7,40S ribosomal protein S7-like; α-Gal,Alpha-galactosidase-like;Actin,actin-97-like; AtPDIL2,protein disulfide-isomerase-like isoform 2; CAB-8,chlorophyll a-b binding protein 8; CPN-60 beta 1,chaperonin 60 subunit beta 1; EF-Tu,elongation factor Tu; FBA,fructose-bisphosphate aldolase; GSTs,glutathioneS-transferase; L-APX,L-ascorbate peroxidase; MDH,malate dehydrogenase; OEE1,Oxygen-evolving enhancer protein 1; PDH-E1-beta,pyruvate dehydrogenase E1 component subunit beta; PGAM-I,2,3-bisphosphoglycerate-independent phosphoglycerate mutase-like; RuBisCO,ribulose-1,5-bisphosphate carboxylase/oxygenase large subunit; Tubulin beta-3,tubulin beta-3 chain-like.

Automatic matches of the figure's words to Homo sapiens gene names (unchecked): ACTG2, TUBA3C, TUFM, BHLHE22, ACTC1, MRPS7, TUBB2A, ACTB, TUBA8, TUBA3D, TUBG2, TUBG1, PRX, TUBA1A, TUBB, ACTA2, TUBE1, HPGDS, FBXO3, TUBB2B, GAL, TUBA3E, TUBB4B, TUBB6, TUBD1, GHR, TUBA4A, TUBB4A, PDHB, ACTG1, ACTA1, TUBAL3, TUBB1, TUBA1B, TUBB3, TUBA1C
